Tryptophan degradation
Saccharomyces cerevisiae pathway, WikiPathways WP301
Classified as: tryptophan degradation pathway

While Saccharomyces cerevisiae can use most amino acids as their sole nitrogen source, they can only use a few amino acids as a carbon source to support growth (CITS:[Large86][Cooper82]).  This is in contrast to most eukaryotes and some fungi, which can metabolize amino acids completely, utilizing them as sole sources of carbon and nitrogen (CITS:[Stryer88][Large 86]). S. cerevisiae degrade the aromatic amino acids (tryptophan, phenylalanine, and tyrosine) and the branched-chain amino acids (valine, leucine, and iso-leucine) via the Ehrlich pathway (CITS:[Sentheshanmuganathan60][10989420]).  This pathway is comprised of the following steps:  1) deamination of the amino acid to the corresponding alpha-keto acid; 2) decarboxylation of the resulting alpha-keto acid to the respective aldehyde; and, 3) reduction of the aldehyde to form the corresponding long chain or complex alcohol, known as a fusel alcohol or fusel oil (CITS:[10989420][Large 86]).  Fusel alcohols are important flavor and aroma compounds in yeast-fermented food products and beverages (as reported in (CITS:[9546164]).  The primary aminotransferase in tryptophan degradation is postulated to be Aro9p (CITS:[6763508]).  In vitro studies demonstrated that Aro9p is active with phenylpyruvate, pyruvate, or p-hydroxyphenylpyruvate, but not 2-oxoglutarate as the amino acceptor (CITS:[6763508]).  Aro9p is induced by aromatic amino acids and is subject to nitrogen regulation (CITS:[6763508][10207060]). The decarboxylase encoding gene ARO10 appears to be transcriptionally regulated in a similar fashion(CITS:[10207060]).  Gap1p, a general amino acid permease,  and Wap1p, an inducible amino acid permease with wide substrate specificity, appear to be the main uptake systems for utilizing aromatic amino acids (CITS:[10207060]). 
Source: SGD pathways

Steps of the pathway:
- L-tryptophan + Phenylpyruvate => Indolepyruvate + L-phenylalanine (catalysed by ARO9)
- L-tryptophan + 2-oxoglutarate => Indolepyruvate + L-glutamate (catalysed by ARO8)
- Indolepyruvate => Indoleacetaldehyde + CO₂ (catalysed by (PDC1, PDC5, PDC6, ARO10))
- Indoleacetaldehyde + NAD -> Indole-3-ethanol + NADH (catalysed by (ADH1, ADH5, SFA1, ADH2, ADH4, ADH3))

Gene products (12): ADH1, ADH5, PDC1, ARO8, PDC5, ARO9, PDC6, SFA1, ADH2, ADH4, ADH3, ARO10

Small molecules: CO₂, 2-oxoglutarate, Phenylpyruvate, Indolepyruvate, L-tryptophan, L-glutamate, Indole-3-ethanol, Indoleacetaldehyde, NAD, L-phenylalanine, NADH

References:
- Kradolfer P et al. (1982) Tryptophan degradation in Saccharomyces cerevisiae: characterization of two aromatic aminotransferases. Arch Microbiol. PMID 6763508
- Iraqui I et al. (1998) Characterisation of Saccharomyces cerevisiae ARO8 and ARO9 genes encoding aromatic aminotransferases I and II reveals a new aminotransferase subfamily. Mol Gen Genet. PMID 9491083
- Dickinson JR et al. (2003) The catabolism of amino acids to long chain and complex alcohols in Saccharomyces cerevisiae. J Biol Chem. PMID 12499363
- Urrestarazu A et al. (1998) Phenylalanine- and tyrosine-auxotrophic mutants of Saccharomyces cerevisiae impaired in transamination. Mol Gen Genet. PMID 9491082